Peptide deformylase (def, PA0019); also called PDF, Polypeptide deformylase

Organism: Pseudomonas aeruginosa PAO1
Location: Cytoplasmic
General function: Involved in iron ion binding
Specific function: Removes the formyl group from the N-terminal Met of newly synthesized proteins. Requires at least a dipeptide for an efficient rate of reaction. N-terminal L-methionine is a prerequisite for activity but the enzyme has broad specificity at other positions

Reactions:
Formyl-L-methionyl peptide + Water <=> Formic acid + Methionyl peptide
Water + formyl-L-methionyl peptide => Hydrogen ion + methionyl peptide + Formic acid
Formyl-L-methionyl peptide + Water => Formic acid + methionyl peptide

Metabolites:
Formic acid; Hydrogen ion; Water

Gene Ontology:
Function: binding; catalytic activity; cation binding; hydrolase activity; hydrolase activity, acting on carbon-nitrogen (but not peptide) bonds; hydrolase activity, acting on carbon-nitrogen (but not peptide) bonds, in linear amides; ion binding; iron ion binding; metal ion binding; peptide deformylase activity; transition metal ion binding
Process: biosynthetic process; cellular macromolecule biosynthetic process; macromolecule biosynthetic process; metabolic process; translation